ch25h (ZFIN:ZDB-GENE-041212-81)
GO-CAM causal activity model. Organism: Danio rerio.

Annotated activities:
- ch25h acts causally upstream of or within defense response to virus [direct assay: PMID 28789986]